Text mining of the figure suggests these Homo sapiens genes: TXN, SENP1, SIRT1, CAT, NQO1
Text mining of the figure suggests these Mus musculus genes: Senp1, Sirt1, 106821731, Cat, Nqo1

Caption: Signaling pathway related to oxidative stress on bronchopulmonary dysplasia pathogenesis.
Paper: Effects of Antioxidants in Human Milk on Bronchopulmonary Dysplasia Prevention and Treatment: A Review. Xianpeng Yang, et al. Front Nutr. 2022;9:924036. PMC9340220, F1
Pathway figure: Antioxidants in Human Milk on Bronchopulmonary Dysplasia Prevention and Treatment: A Review
